MNXR179003: TRANS-RXNAVI-27033.ce

Reaction: PMF (MNXM01) [side 1] + heme (MNXM526203) [side 1] = PMF (MNXM01) [side 2] + heme (MNXM526203) [side 2]
Mass and charge balanced. Transport between compartments.
Compounds:
- PMF (MNXM01; mnx:PMF), H, charge 1, SMILES [H+]
- heme (MNXM526203; chebi:30413)

The same reaction in each source database:
- ModelSEED rxn29786 (TRANS-RXNAVI-27033.ce): H+ [outside] + Hemes [outside] = H+ [inside] + Hemes [inside]
